Drug: Ivabradine (USAN/INN)
KEGG drug D07165

[Properties]
- Formula: C27H36N2O5
- Exact mass: 468.2624
- Mol weight: 468.58

[Efficacy]
- Cardiotonic

[Pathways of the targets]
- cAMP signaling pathway (hsa04024)

[Metabolism]
- Enzyme: CYP3A4

[Interactions]
- Drug interaction

[Class]
- Metabolizing enzyme substrate
- DG01633  CYP3A/CYP3A4 substrate
- DG02913  CYP3A4 substrate

[Classification]
- Anatomical Therapeutic Chemical (ATC) classification > C CARDIOVASCULAR SYSTEM > C01 CARDIAC THERAPY > C01E OTHER CARDIAC PREPARATIONS > C01EB Other cardiac preparations > C01EB17 Ivabradine
- Drug groups > Metabolizing enzyme substrate > DG01633  CYP3A/CYP3A4 substrate > DG02913  CYP3A4 substrate > DG00246  Ivabradine
- Target-based classification of drugs > Ion channels > Other ion channels > Hyperpolarization-activated ion channel > HCN
- New drug approvals in Europe [br08329.html] > European public assessment reports (EPAR) authorised medicine
- Drug metabolizing enzymes and transporters [br08309.html] > Drug metabolizing enzymes

[Comment]
- ATC code: C01EB17
- Chemical structure group: DG00246
- Product (DG00246): D08095<JP/US>

[Cross-references]
- CAS: 155974-00-8
- PubChem: 51091504
- LigandBox: D07165
- NIKKAJI: J582.018I
